2-Deoxy-D-glucose 6-phosphate (cpd03805) in ModelSEED biochemistry

formula C6H11O8P, charge -2, mass 243.0; SMILES O=P([O-])([O-])OC[C@H]1OC(O)C[C@@H](O)[C@@H]1O; InChIKey UQJFZAAGZAYVKZ-CERMHHMHSA-L

Synonyms: 2-deoxy-6-O-phosphonato-D-arabino-hexopyranose

KEGG C06369; MetaCyc 2-DEOXY-D-GLUCOSE-6-PHOSPHATE; ChEBI 84760; BiGG 2doxg6p

Formed in:
- H+ [outside] + 2-Deoxy-D-glucose 6-phosphate [outside] <=> H+ [inside] + 2-Deoxy-D-glucose 6-phosphate [inside] (rxn05727)
- H+ [inside] + 2-Deoxy-D-glucose [outside] + PTSH-PHOSPHORYLATED [inside] <=> 2-Deoxy-D-glucose 6-phosphate [inside] + Protein-Histidines [inside] (rxn41325, EC 2.7.1.199)
- ATP + 2-Deoxy-D-glucose <=> ADP + H+ + 2-Deoxy-D-glucose 6-phosphate (rxn54892)
Consumed in:
- H2O + 2-Deoxy-D-glucose 6-phosphate => Phosphate + 2-Deoxy-D-glucose (rxn01883, EC 3.1.3.68)
- NAD + 2-Deoxy-D-glucose 6-phosphate <=> NADH + H+ + 2-deoxy-6-phospho-D-glucono-1,5-lactone (rxn55187)
- NADP + 2-Deoxy-D-glucose 6-phosphate <=> NADPH + H+ + 2-deoxy-6-phospho-D-glucono-1,5-lactone (rxn55188)